Thiamine diphosphate biosynthesis in Prosthecochloris aestuarii (strain DSM 271 / SK 413)

Class: Cofactor biosynthesis

Member: Phosphomethylpyrimidine synthase, gene thiC (Paes_1561), UniProt B4S9A9, EC 4.1.99.17
  5-amino-1-(5-phospho-beta-D-ribosyl)imidazole + S-adenosyl-L-methionine = 4-amino-2-methyl-5-(phosphooxymethyl)pyrimidine + CO + 5'-deoxyadenosine + formate + L-methionine + 3 H(+) [RHEA:24840]
  Cofactors: [4Fe-4S] cluster
  Evidence for the pathway: by sequence model
